Regulon: INO regulon
Organism: Arabidopsis thaliana
Source: ATRM (Arabidopsis Transcriptional Regulatory Map)
Regulator gene: AT1G23420, Plant-specific transcription factor YABBY family protein

Activated targets (3):
- INO (AT1G23420), Plant-specific transcription factor YABBY family protein: PMID 15131247, 10601041, 12183380, 14731261, 15299139
- SPL (AT4G27330), sporocyteless (SPL): PMID 10976054
- ANT (AT4G37750), Integrase-type DNA-binding superfamily protein: PMID 15131247
